# Amplified ERBB2 to PI3K signaling pathway
KEGG network element N00253, Homo sapiens
Type: Variant

[Definition]
EGF -> (ERBB2*+EGFR) -> PI3K -> PIP3 -> AKT -> MTOR -> S6K

[Steps]
1. EGF activates (ERBB2*+EGFR).
2. (ERBB2*+EGFR) activates PI3K (PIK3CA, PIK3CB, PIK3CD).
3. PI3K leads to PIP3 (Phosphatidylinositol-3, 4, 5-trisphosphate).
4. PIP3 activates AKT (AKT1, AKT2, AKT3).
5. AKT activates MTOR.
6. MTOR activates S6K (RPS6KB1, RPS6KB2).

[Variants]
- 2064v3 (ERBB2*)  ERBB2 amplification

[Metabolites]
- Phosphatidylinositol-3,4,5-trisphosphate (C05981)

[Genes]
- EGF; epidermal growth factor (GeneID 1950)
- ERBB2; erb-b2 receptor tyrosine kinase 2 (GeneID 2064)
- EGFR; epidermal growth factor receptor (GeneID 1956)
- PIK3CA; phosphatidylinositol-4,5-bisphosphate 3-kinase catalytic subunit alpha (GeneID 5290)
- PIK3CB; phosphatidylinositol-4,5-bisphosphate 3-kinase catalytic subunit beta (GeneID 5291)
- PIK3CD; phosphatidylinositol-4,5-bisphosphate 3-kinase catalytic subunit delta (GeneID 5293)
- AKT1; AKT serine/threonine kinase 1 (GeneID 207)
- AKT2; AKT serine/threonine kinase 2 (GeneID 208)
- AKT3; AKT serine/threonine kinase 3 (GeneID 10000)
- MTOR; mechanistic target of rapamycin kinase (GeneID 2475)
- RPS6KB1; ribosomal protein S6 kinase B1 (GeneID 6198)
- RPS6KB2; ribosomal protein S6 kinase B2 (GeneID 6199)

[Network maps]
- Gastric cancer (nt06261)
- PI3K signaling (cancer) (nt06214)

[Pathways]
- Gastric cancer (hsa05226)

[Diseases]
- Gastric cancer (H00018)

[References]
- Ciardiello F and Tortora G. EGFR antagonists in cancer treatment. N Engl J Med 358:1160-74 (2008) doi:10.1056/NEJMra0707704
- Riquelme I et al. Molecular classification of gastric cancer: Towards a pathway-driven targeted therapy. Oncotarget 6:24750-79 (2015) doi:10.18632/oncotarget.4990
- Wadhwa R et al. Gastric cancer-molecular and clinical dimensions. Nat Rev Clin Oncol 10:643-55 (2013) doi:10.1038/nrclinonc.2013.170
- Bertotti A and Sassi F. Molecular Pathways: Sensitivity and Resistance to Anti-EGFR Antibodies. Clin Cancer Res 21:3377-83 (2015) doi:10.1158/1078-0432.CCR-14-0848
